Curated chemical-gene interactions, Comparative Toxicogenomics Database (part 2 of 2)
Organism: Homo sapiens

- AMOT, AMOTL1, AMT, ANAPC1, ANAPC4, ANG, ANGEL2, ANGPT1, ANK2, ANK3, ANKDD1A, ANKFY1, ANKH, ANKIB1, ANKRD13B, ANKRD13D, ANKRD29, ANKRD6, ANKRD63, ANKRD9, ANKS4B, ANKS6, ANO5, ANO7, ANP32A, ANP32B, ANP32CP, ANP32E, ANPEP, ANTXR1, ANXA13, ANXA4, ANXA6, AP1M1, AP2S1, AP3M2, AP3S2, APAF1, APBA1, APBA2, APC, APC2, APCDD1, APEX1, APEX2, APH1B, API5, APIP, APLN, APMAP, APOBEC3C, APOD, APOH, APOL1, APOL2, APOL6, APOOL, APPL1, APPL2, AQP11, AQP6, AR, ARB2A, ARFGEF3, ARHGAP1, ARHGAP11A, ARHGAP18, ARHGAP44, ARHGAP45, ARHGDIB, ARHGEF1, ARHGEF10L, ARHGEF19, ARHGEF25, ARHGEF26, ARHGEF37, ARHGEF9, ARK2C, ARL15, ARL6, ARLN, ARMC2, ARPC1A, ARPC5, ARPIN, ARRB1, ARRDC1, ARSB, ARSD, ARSG, ARSK, ARX, AS3MT, ASAH1, ASB13, ASB9, ASCL1, ASF1B, ASIC1, ASIC2, ASNS, ASPH, ASPHD2, ASRGL1, ATAD2, ATAD5, ATG4C, ATL3, ATM, ATOH8, ATP10A, ATP11A, ATP11C, ATP13A2, ATP1B1, ATP2A3, ATP2B4, ATP6AP2, ATP6V0E2, ATP7A, ATP7B, ATP8A1, ATP9A, ATPSCKMT, ATR, ATRN, ATXN10, AUTS2, AXIN2, AZIN2, B3GALT5, B3GALT6, B3GNT3, B3GNT4, B3GNT6, B3GNT7, B4GALNT1, B4GALNT3, B4GALNT4, B4GALT2, B4GALT5, B4GALT6, B4GAT1, BABAM1, BACE1, BACE2, BANK1, BARX1, BATF2, BBS2 (PMID 31054353)
- BBX, BCAM, BCAS1, BCAT1, BCHE, BCKDHB, BCL2L11, BCL2L15, BCL7C, BCO1, BCO2, BCORL1, BCR, BDH1, BEAN1, BEGAIN, BEND3, BEND6, BICD2, BIN2, BIVM, BKGD, BLM, BLMH, BLTP1, BLTP2, BLVRA, BMP4, BMP6, BMP8B, BMPR1A, BMPR2, BNIP3L, BOC, BOD1L1, BORCS5, BPNT2, BRCA1, BRCA2, BRCC3, BRD3, BRI3BP, BRICD5, BRIP1, BRMS1L, BRSK2, BST1, BTBD2, BTBD3, BTBD7, BTBD8, BTC, BTD, BTN3A2, BTN3A3, BTNL9, BUB1B, C10orf90, C12orf76, C14orf132, C14orf93, CLMB, C17orf58, C19orf12, C1GALT1C1, C1orf159, C1orf174, C1orf198, C1orf21, C1orf216, C1QL1, C1QL4, C1QTNF6, C1R, C1RL, C1S, C21orf58, C2CD2, C2CD2L, C2CD5, C2orf15, C2orf68, C2orf72, C2orf81, C3orf18, C3orf80, C4BPA, C4orf36, C4orf46, C5, C5AR1, C5AR2, C6orf132, STMP1, C8orf48, C9orf152, C9orf163, CA12, CA9, CABLES2, CACNA1D, CACNA1G, CACNA1H, CACNA1I, CACNA2D2, CACNA2D3, CACNB3, CACNB4, CACNG4, CACNG6, CACNG7, CACYBP, CAD, CADM4, CADPS2, CALCRL, CALD1, CALHM2, CALHM3, CALM1, CALM3, CALML4, CALR, CALU, CAMK1D, CAMK2G, CAMK2N1, CAMKK2, CAMSAP1, CAND2, CAPN1, CAPN15, CAPN5, CAPS, CARF, CARHSP1, CARMIL1, CARMIL3, CARNMT1, CASD1, CASK, CASKIN1, CASP1, CASP2, CASP6, CASP8AP2, CAST, CAT, CAVIN2, CBR1 (PMID 31054353)
- CBS, CBX1, CBX2, CBX3, CBX5, CBX7, CCDC106, CCDC134, CCDC136, CCDC138, CCDC15, CCDC171, CCDC18, CCDC34, CCDC40, CCDC51, CCDC6, CCDC68, CCDC69, CCDC74A, CCDC74B, CCDC80, CCDC85C, CCDC88C, CCM2, CCN3, CCN4, CCNA2, CCNB3, CCND1, CCND3, CCNE1, CCNE2, CCNJL, CCNO, CCNQ, CCPG1, CCR7, CCSAP, CD101, CD14, CD24, CD276, CD44, CD46, CD81, CD9, CD99, CD99L2, CDC42BPA, CDC42BPB, CDC6, CDC7, CDCA7, CDCA7L, CDCP1, CDH1, CDH24, CDH5, CDH6, CDHR1, CDHR3, CDIN1, CDK19, CDK2AP1, CDK2AP2, CDK5R1, CDON, CDPF1, CDS1, CEACAM1, CEACAM6, CEBPA, CELF5, CELSR1, CELSR2, CEMIP, CEMIP2, CENPF, CENPI, CENPK, CENPP, CEP128, CEP131, CEP152, CEP162, CEP192, CEP20, CEP41, CEP78, CERCAM, CERK, CERKL, CERS4, CERS6, CETN2, CFAP44, CFH, CFHR1, CFHR3, CFI, CHAC1, CHAF1A, CHAF1B, CHD7, CHDH, CHN2, CHP1, CHRNA5, CHRNA9, CHRNB1, CHST10, CHST12, CHST14, CHST3, CHST4, CHST5, CHST6, CHSY1, CHTF18, CIMIP2B, CIMIP2C, CIPC, CISH, CIT, CKAP4, CKLF, CKMT1A, CKMT1B, CLCC1, CLCN2, CLCN5, CLDN2, CLDN23, CLDN3, CLDN7, CLDND2, CLGN, CLNS1A, CLSPN, CLSTN1, CMAS, CMBL, CMPK1, CMTM1, CMTM4, CMTM7, CMTM8, CNKSR2, CNN2 (PMID 31054353)
- CNNM1, CNPY3, CNPY4, CNR1, CNRIP1, CNTF, CNTN1, CNTNAP3, CNTNAP3B, COBL, COCH, COG6, COL18A1, COL21A1, COL4A3, COL4A4, COL5A1, COLCA1, COLGALT1, COMMD8, COPG2, CORO2A, CP, CPA6, CPAP, CPB2, CPD, CPE, CPLX2, CPNE2, CPNE3, CPOX, CPQ, CPT1A, CPTP, CPVL, CRACD, CRACDL, CRACR2A, CREG1, CREG2, CRELD2, CRIP3, CRIPAK, CRISPLD1, CRMP1, CROCC, CROT, CRTAP, CRYBG3, CSE1L, CSK, CSPG5, CTDSPL, CTNNBIP1, CTPS2, CTRL, CTSH, CTSL, CTSO, CTSV, CTXN1, CUTC, CUX2, CXXC4, CXXC5, CYB561A3, CYB561D2, CYB5A, CYB5B, CYB5R3, CYBC1, CYBRD1, CYP24A1, CYP26A1, CYP26B1, CYP2U1, CYP39A1, CYP4F3, CYP4V2, CYS1, DAAM2, DAB2IP, DAG1, DAPK1, DARS2, DBNDD1, DBNDD2, DCAF12L2, DCAF16, DCAKD, DCHS1, DCK, DCLRE1B, DDC, DDHD2, DDIT4L, DDX17, DDX3X, DDX46, DDX54, DDX60, DEGS1, DEGS2, DEK, DENND10, DENND11, DENND2A, DEPDC1B, DEPDC4, DEPDC5, DEPP1, DEPTOR, DEXI, DFFB, DGCR8, DGKG, DGKH, DGLUCY, DHCR24, DHCR7, DHFR, DHFR2, DHODH, DHRS13, DHRS7, DHRSX, DHTKD1, DIP2A, DIPK2A, DISC1, DISP2, DIXDC1, DKK3, DKKL1, DLAT, DLG1, DLG3, DMBX1, DMC1, DMRTA2, DMTN, DNA2, DNAAF4, DNAJA1, DNAJB1, DNAJC10, DNAJC13, DNAJC15, DNAJC16 (PMID 31054353)
- DNAJC19, DNAJC22, DNASE1L1, DNASE2, DNM1, DNM3, DNMT3B, DOC2A, DOCK1, DOCK11, DOCK5, DOCK8, DOCK9, DOK4, DOLK, DPAGT1, DPY19L1, DPY19L3, DPY19L4, DPYSL2, DPYSL3, DPYSL5, DRC10, DROSHA, DSC3, DSCC1, DSN1, DSP, DTD2, DTNB, DTWD2, DTX1, DTX3L, DTX4, DUSP18, DUSP19, DUSP7, DUSP9, DYNC2H1, DYNC2LI1, DYNLT2B, E2F1, EBF4, EBP, EBPL, ECI2, EDA, EDAR, EDARADD, EDEM3, EDIL3, EDN3, EDNRA, EEF1AKMT3, EEF2K, EEF2KMT, EEIG1, EEIG2, EFCAB11, EFCAB14, EFHC2, EFHD1, EFNA2, EFNA4, EFNB3, EFR3A, EFR3B, EGLN3, EHBP1, EHBP1L1, EHD3, EHHADH, EI24, EIF2AK1, EIF2AK2, EIF4E2, EIF4E3, EIF4EBP1, EIF4EBP2, ELAVL1, ELFN2, ELK3, ELL3, ELMO1, ELMO3, ELMOD2, ELN, ELOVL5, ELOVL6, EMB, EME1, EMID1, EMILIN1, EMILIN3, EML3, EML4, EML6, EMP2, ENDOD1, ENHO, ENOX2, ENPEP, ENPP3, ENPP4, ENTPD1, ENTPD2, ENTPD5, ENTREP3, EPB41L1, EPB41L4A, EPB41L4B, EPDR1, EPHA4, EPHA6, EPHA7, EPHB3, EPHB4, EPHB6, EPHX1, EPHX2, EPRS1, EPS8L2, EPSTI1, ERBB2, ERBB3, ERCC5, ERCC6L, ERG28, ERGIC1, ERICH5, ERLEC1, ERLIN2, ERMAP, ERMP1, ERO1A, ESR2, ESYT3, ETFDH, ETNPPL, ETV1, EVA1C, EVI5, EVL, EVPL, EXD2, EXOC2, EXTL2, EXTL3, F12, F13A1 (PMID 31054353)
- F2R, F2RL2, F5, F7, F8, F8A1, F8A3, FAAP24, FADS2, FAIM, FAIM2, FAM110C, FAM111B, FAM114A1, FAM117B, FAM120C, FAM124A, RTL8C, RTL8B, FAM131B, TIMCC, FAM149A, FAM156A, FAM161A, FAM162A, FAM168A, FAM171A2, FAM171B, FAM174B, ABRAXAS1, ZBED8, FAM20B, FAM20C, MIMS2, FAM217B, FAM234B, CALHM5, SHLD2, FAM3C, TENT5A, FAM53A, RIPOR1, DIPK1A, DIPK1B, FAM76A, FAM78A, FAM81A, SACK1A, SACK1E, TSLIG3B, FAN1, FANCA, FANCD2, FANCE, FANCF, FANCG, FANCI, FANCL, FAR1, FAR2, FARP1, FARP2, FASN, FASTKD1, FAT3, FAXC, FAXDC2, FBLIM1, FBLN5, FBLN7, FBN1, FBXL16, FBXL17, FBXL2, FBXL4, FBXL8, FBXO15, FBXO16, FBXO2, FBXO24, FBXO27, FBXO36, FBXO43, FBXO7, FBXO9, FBXW2, FCGBP, FCHO1, FDXACB1, FEN1, FERMT1, FFAR4, FGA, FGD1, FGD3, FGF11, FGFBP1, FGFBP3, FGFR2, FGFR3, FGFR4, FGG, FGL1, FHL1, FHOD1, FHOD3, FIBCD1, FIGNL1, FITM1, FITM2, FKBP1B, FKBP7, FKBP9, FKTN, FLOT2, FLRT3, FLT4, FLVCR2, FLYWCH1, FMO5, FN1, FN3K, FNDC10, FNTB, FOXD4, FOXF2, FOXL2, FOXL2NB, FOXN3, FOXQ1, FOXRED2, FPGT, FRAS1, FRAT2, FRMD3, FRMPD1, FRY, FSTL1, FUCA1, FUT4, FUT8, FXN, FXYD6, FYCO1, FZD1, FZD3, FZD4, FZD7, G3BP1, G3BP2 (PMID 31054353)
- GAB1, GABRA5, GABRE, GABRQ, GAL3ST1, GALC, GALM, GALNT1, GALNT10, GALNT12, GALNT14, GALNT16, GALNT4, GALNT5, GALNTL6, GANC, GAREM2, GARNL3, GAS2L1, GASK1B, GATA2, GATA4, GATM, CASTOR3P, CASTOR2, GBGT1, GBP3, GCA, GCLC, GCLM, GCSH, GDA, GDF11, GDF9, GDPGP1, GEMIN4, GEMIN6, GET1, GFAP, GFOD1, GFPT1, GGCT, GGH, GGT5, GHDC, GID4, GIMAP2, GINS1, GINS2, GINS4, GIT1, GIT2, GJA3, GJB1, GJB2, GJD3, GK5, GLB1, GLB1L2, GLCE, GLDC, GLDN, GLE1, GLG1, GLI2, GLMN, GLMP, GLRB, GLRX, GLT8D1, GLUD2, GLUL, GM2A, GMCL1, GMNN, GNAI2, GNAL, GNAZ, GNB1L, GNB4, GNMT, GNPAT, GNPDA2, GNPTAB, GNS, GOLGA8N, GOLIM4, GOLM1, GOLM2, GP1BB, GPAM, GPC1, GPC6, GPD1L, GPD2, GPI, GPLD1, GPR107, GPR137B, GPR153, GPR155, GPR157, GPR160, GPR161, GPR162, GPR180, GPR27, GPR45, GPR63, GPRIN2, GPRIN3, GPT2, GPX2, GPX3, GPX8, GRAMD1B, GRAMD4, GRB2, GREM2, GRID1, GRIN3B, GRK3, GRN, GRTP1, GSDMB, GSDMC, GSR, GSTA1, GSTA2, GSTA4, GSTM4, GSTO1, GSTO2, GTF2H2, GTF2H5, GTF2I, GTPBP3, GUCD1, GUCY1B1, GVQW3, GYG2, H2AZ1, H2AZ2, H3-3A, H6PD, HABP2, HACD3, HACD4, HACE1, HADH (PMID 31054353)
- HAO1, HAUS4, HAUS6, HCFC1, HCN2, HDAC1, HDAC4, HDGFL2, HDHD3, HEATR1, HEATR3, HEATR5A, HEATR6, HEBP1, HECTD1, HECW1, HEG1, HENMT1, HERC2, HERC3, HERC5, HERC6, HERPUD1, HES2, HEXIM1, HFE, HGF, HHIP, HHIPL2, HIBCH, HILPDA, HIP1, HIPK4, HLA-DMB, HLTF, HMCN1, HMGA2, HMGB1, HMGB3, HMGCLL1, HMGCS2, HMGN3, HNF1B, HNF4A, HNF4G, HNMT, HNRNPAB, HOOK1, HOXA10, HOXA13, HOXA5, HOXA6, HOXA7, HOXA9, HOXB13, HOXB4, HOXB5, HOXB6, HOXB7, HOXB8, HOXB9, HOXC4, HOXC6, HP1BP3, HPDL, HPF1, HPGD, HPSE, HR, HRCT1, HRH2, HS2ST1, HS3ST1, HS6ST1, HS6ST2, HSD11B1L, HSD11B2, HSD17B11, HSD17B13, HSD17B4, HSD17B6, HSD3B1, HSDL2, HSH2D, HSP90AA1, HSP90B1, HSPA12A, HSPA12B, HSPA1A, HSPA1B, HSPA2, HSPA5, HSPA8, HSPE1, HTATSF1, HTR1B, HTR1D, HTR6, HTRA1, HTT, HUNK, HVCN1, HYAL1, HYAL2, HYKK, IARS2, ICMT, ID1, IDE, IDH1, IDH2, IDI1, IER5L, IFI44, IFI6, IFIT1, IFIT3, IFITM1, IFITM10, IFT172, IFT70A, IFT70B, IFT80, IFTAP, IGFBP3, IGFBP4, IGFBP5, IGFBPL1, IGIP, IGSF10, IGSF3, IGSF8, ELP1, IKZF2, IL17RD, IL18BP, IL18R1, IL22RA1, IL27RA, IMP3, IMPA2, IMPDH1, INAVA, INHBB, INPP4A, INPP5B, INSIG2, INSR, INSYN2A, INTS10 (PMID 31054353)
- INTS8, IPO8, KLHL27, IQCE, IQGAP2, IQSEC1, IQSEC2, IRAK1BP1, IRAK4, IREB2, IRX2, ISCA1, ITFG1, ITGA11, ITGA2, ITGA2B, ITGA4, ITGA6, ITGAL, ITGB1, ITGB3, ITGB5, ITIH2, ITIH4, ITIH5, ITM2B, ITM2C, ITPKA, ITPKB, ITPR1, IVD, JAG2, JAK3, JAKMIP3, JAM3, JCAD, JDP2, JKAMP, JRK, JRKL, JUP, KANK1, KANK2, KAT14, KAT2A, KATNAL1, KAZALD1, KAZN, KBTBD11, KBTBD7, KCNAB2, KCNAB3, KCNB1, KCNC3, KCNC4, KCNE3, KCNG1, KCNH2, KCNH3, KCNIP3, KCNJ11, KCNJ16, KCNJ2, KCNJ5-AS1, KCNK5, KCNK6, KCNMB4, KCNS3, KCNU1, KCTD12, KCTD15, KCTD17, KCTD21, KCTD6, KDELR1, KDELR3, KHDC1, KHK, KIAA0040, KIAA0232, KIAA1143, KIAA1549, KIAA1549L, KIAA1958, KIAA2012, KIAA2013, KIF12, KIF21B, KIF26A, KIF3A, KIFBP, KLF12, KLF13, KLHL11, KLHL13, KLHL3, KLHL42, KLHL7, KLRG1, KLRG2, KNDC1, KNL1, KNTC1, KPNA3, KRABD2, KREMEN1, KRT15, KRT222, KRT4, KRT83, KY, L3MBTL3, LAG3, LAMB1, LAMC3, LAMP2, LANCL1, LAPTM4A, LAPTM4B, LARGE1, LARGE2, LARP1, LASP1, LBH, LBR, LCLAT1, LDHA, LDHD, LDLRAD1, LDLRAD3, LDLRAD4, LDLRAP1, LEPROTL1, LETM1, LFNG, LGALS3BP, LGALS9, LGI3, LGMN, LGR4, LGR5, LGR6, LHX1, LHX2, LHX9, LIAS, LIMD1, LIMD2, LIMK1, LIN52 (PMID 31054353)
- LIN7A, LINC02870, LINGO1, LIPA, LIPT2, LLGL1, LLGL2, LMAN1, LMBR1, LMBRD2, LMNB1, LMTK3, LMX1B, LNP1, LNPK, LOX, LOXL2, LPAR1, LPAR5, LPCAT1, LPCAT2, LPCAT3, LPCAT4, LPIN3, LRATD2, LRBA, LRFN1, LRFN3, LRFN4, LRG1, LRP11, LRP3, LRP4, LRP5, LRP8, LRPPRC, LRRC20, LRRC36, LRRC39, LRRC45, LRRC58, LRRC75A, LRRC75B, LRRC8B, LRRC8D, LRRCC1, LRRN2, LSM11, LTA4H, LTB4R, LTBP1, LXN, LY96, LYN, LYNX1, LYPD3, LYPLA1, LYRM7, LYRM9, LYSMD2, LZTS2, MACF1, MACIR, MACROH2A2, MAGED4B, MAGEE1, MAGEH1, MAGI1, MALL, MALSU1, MAML3, MAMSTR, MAN1A2, MAN1C1, MAN2A1, MAN2B2, MANEA, MANEAL, MANSC1, MAOA, MAP1B, MAP2K5, MAP2K6, MAP3K21, MAP3K4, MAP3K6, MAP4K2, MAP6, MAP6D1, MAP7D2, MAP7D3, MAPK11, MAPK12, MAPK14, MAPK9, MARCHF2, MARCHF8, MARCKSL1, MARVELD1, MAST3, MAT2A, MATN2, MATN3, MAVS, MAZ, MBD4, MBLAC2, MBOAT1, MBOAT2, MBOAT4, MBOAT7, MBTPS1, MCF2L, MCIDAS, MCM10, MCM3, MCM4, MCM6, MCM9, MCOLN2, MDGA1, MDH1B, MDN1, MECOM, MED12L, MEGF6, MEGF8, MEGF9, MEIOC, MEIS2, MELK, MEN1, MERTK, MESD, MESP2, MEST, METAP1, METAP1D, METRN, METTL13, METTL25, METTL8, MEX3A, MEX3B, MEX3D, MFAP3L, MFN1, MFNG, MFSD6, MGAM (PMID 31054353)
- MGAT3, MGAT4A, MGAT5, MGAT5B, MGST1, MGST2, MIGA1, MILR1, MINDY1, MINPP1, MIPEP, MIR1915HG, MISP3, MKI67, MKNK1, MKNK2, MLEC, MLNR, MLXIP, MLXIPL, MMAA, MMACHC, MMGT1, MMP14, MMP15, MMP17, MMP2, MMS22L, MND1, MNS1, MNX1, MOB3A, MOB3B, MOCOS, MORC4, MOSPD3, MPHOSPH9, MPND, MPP2, MPPE1, MPRIP, MPST, MPV17L, MPV17L2, MPZL1, MPZL2, MRAP2, MRC2, MREG, MRI1, MROH2A, MRPL16, MRPL19, MRPL34, MSH2, MSH6, MSI1, MSMO1, MSRB1, MT1F, MT1X, MTARC1, MTCL2, MTDH, MTERF1, MTHFD2, MTIF2, MTMR12, MTMR8, MTNAP1, MTR, MTRES1, MTRNR2L2, MTUS1, MTX3, MUC16, MUC5B, MVB12B, MX1, MX2, MXD3, MXD4, MYADM, MYCBP, MYCBP2, MYD88, MYH10, MYH3, MYO18A, MYO1F, MYO5C, MYO6, MYO7B, MYO9A, MYO9B, MYOM3, MYORG, MYPOP, MYRF, N4BP2, NAAA, NACC2, NAE1, NAGA, NAGPA, NALF2, NANOS1, NARF, NAT1, ASPNAT, NAV1, NBEA, NBEAL2, NBPF20, NCALD, NCAPD3, NCK2, NCKAP1, NCLN, NCMAP, NCOA2, NCOR2, NCS1, NDC1, NDNF, NDRG2, NDRG3, NDST2, NEB, NEBL, NECAB2, NEFL, NEIL1, NEIL2, NEIL3, NELFB, NEO1, NETO2, NEURL1B, NFE2, NFE2L3, NFIA, NFIC, NFIX, NFS1, NFYA, NHERF1, NHERF2, NHERF4, NHLRC3 (PMID 31054353)
- NIBAN2, NICN1, NID2, NIF3L1, NIN, NIPAL2, NIPAL3, NIPSNAP2, NIPSNAP3A, NKD1, NLGN2, NLN, NME2, NME4, NMNAT2, NMRK1, NMU, NNT, NOD1, NOL3, NOL4L, NOTCH3, NOX1, NPL, NPNT, NPTXR, NPY1R, NPY2R, NPY4R, NPY4R2, NQO1, NR2F6, NR6A1, NRARP, NRBP2, NRCAM, NREP, NRG2, NRG4, NRGN, NRP1, NRP2, NRSN2, NRTN, NSD1, NSDHL, NSF, NT5DC2, NT5DC3, NT5E, NT5M, NTAQ1, NTN5, NTRK3, NUBPL, NUCB2, NUDT10, NUDT11, NUDT12, NUDT15, NUDT19, NUDT7, NUMBL, NUP133, NUP210, NUS1, NUTM2A, NXPE3, NXPH4, NYAP1, NYNRIN, OAS1, OAS3, OAT, OBSCN, OBSL1, OCEL1, OGFOD3, OIP5, OLFM1, OLFML2A, OLFML3, OMA1, ONECUT1, OPA1, OPHN1, OPLAH, OR1F1, ORAI3, ORC1, ORC3, OSBPL1A, OSBPL3, OSBPL5, OSGEPL1, OSR1, OSTC, OSTF1, OTX1, P2RX5, P2RX6, P2RY2, P2RY6, P3H1, P3H3, P3H4, P4HB, PABIR2, PABPC4, PACS2, PACSIN1, PACSIN3, PADI2, PAGR1, PAICS, PAIP2B, PALD1, PALM, PALM3, PALMD, PALS2, PANK1, PANX2, PAPSS1, PAPSS2, PAQR4, PAQR5, PAQR7, PARD6A, PARD6G, PARM1, PARN, PARP12, PARP14, PARP9, PARVG, PASK, PAX6, PAX7, PBK, PBX1, PBXIP1, PCBD1, PCDH15, PCDH18, PCDH20, PCDH7, PCDH9, PCDHA11, PCDHA13 (PMID 31054353)
- PCDHA2, PCDHA3, PCDHA4, PCDHAC1, PCDHAC2, PCDHB11, PCDHB12, PCDHB13, PCDHB14, PCDHB16, PCDHB2, PCDHB5, PCDHB7, PCDHB8, PCDHGA1, PCDHGA2, PCDHGA4, PCDHGA6, PCDHGA7, PCDHGB1, PCDHGB2, PCDHGB3, PCDHGB4, PCDHGB5, PCDHGB7, PCDHGC3, PCED1B, PCK2, PCLAF, PCM1, PCMTD1, PCMTD2, PCNA, PCOLCE, PCOLCE2, PCSK6, PCSK9, PCTP, PCYOX1, PCYOX1L, PDCD4, PDCL, PDCL3, PDE11A, PDE1A, PDE3B, PDE4A, PDE6A, PDE7A, PDE7B, PDE8B, PDF, PDGFA, PDGFD, PDGFRL, PDIA3, PDIA4, PDIA5, PDIA6, PDK2, PDK3, PDK4, PDS5B, PDXK, PDXP, PDZD4, PDZD7, PDZD8, PECAM1, PECR, PEDS1, PEG10, PELATON, PELI3, PERP, PEX11A, PFKM, PGAM1, PGAM4, PGAP2, PGAP4, PGBD2, PGD, PGK1, PGM1, PGM5, PGP, PGPEP1, PGRMC1, PGRMC2, PHAF1, PHETA1, PHEX, PHF10, PHF12, PHF14, PHF6, PHF7, PHGDH, PHKA2, PHKB, PIANP, PIGC, PIGF, PIGK, PIGM, PIGN, PIGR, PIGU, PIGZ, PIK3AP1, PIK3C2B, PIK3CB, PIK3R1, PIK3R2, PIK3R3, PIK3R4, PIM2, PIP, PIP4K2A, PIP4K2B, PIP5K1C, PIR, PITPNM2, PKD2, PKDCC, PLA2G12A, PLA2G15, PLA2R1, PLBD1, PLBD2, PLCB1, PLCD1, PLCE1, PLCG1, PLCH1, PLCXD3, PLD5, PLEKHA2, PLEKHB1, PLEKHF1, PLEKHG4B, PLEKHG7, PLEKHH1, PLEKHM3, PLEKHS1, PLLP, PLPPR3, PLSCR3, PLSCR4 (PMID 31054353)
- PLXNA2, PLXNC1, PLXND1, PMS1, PMS2, PNMA2, PNMA3, PNMA8A, PNPLA6, PNPLA7, POC1A, POC1B, PODXL, PODXL2, POF1B, POFUT1, POFUT3, POFUT4, POGLUT2, POGLUT3, POLA1, POLD1, POLD3, POLE2, POLN, POLR1G, POLR2B, POLR3B, POLR3G, POLR3H, POLR3K, POLRMT, POMGNT2, PON2, POP1, POP5, POPDC1, POPDC3, POU2AF3, POU4F1, PPARA, PPARGC1B, PPAT, PPFIA4, PPIC, PPIL3, PPIL6, PPIP5K2, PPM1F, PPM1M, PPP1R14D, PPP1R16B, PPP1R26, PPP1R3D, PPP1R3E, PPP1R9B, PPP2R2C, PPT1, PPT2, PRADC1, PRDM10, PRDM12, PRDM13, PRDM16, PRDX3, PRELID2, PRG4, PRICKLE4, PRIM1, PRIM2, PRIMPOL, PRKACA, PRKACB, PRKAR2A, PRKAR2B, PRKCH, PRKCQ, PRKDC, PRKX, PRMT2, PROC, PROCA1, PROS1, PROSER1, PRPS2, PRPSAP1, PRR11, PRR14L, PRR15, PRR15L, PRR29, PRR36, PRR5, PRR5L, PRRC1, PRRG2, PRRG4, PRRT1B, PRRT4, PRSS12, PRSS16, PRSS23, PRSS35, PRTFDC1, PRTG, PRUNE1, PRUNE2, PRX, PRXL2A, PSAT1, PSD3, PSD4, PSIP1, PSPH, PSPN, PTCH1, PTGER2, PTGES, PTGFRN, PTGR1, PTGR3, PTK2B, PTK7, PTMA, PTMS, PTPN13, PTPN18, PTPN20, PTPN3, PTPN6, PTPRB, PTPRG, PTPRS, PTPRU, PUDP, PUS7, PUS7L, NECTIN1, NECTIN3, PWWP3A, PXDN, PXMP4, PXYLP1, PYCR3, PYGB, PYGL, QARS1, QPCTL, QPRT, QRICH2 (PMID 31054353)
- QSER1, RAB11FIP4, RAB15, RAB20, RAB26, RAB27A, RAB27B, RAB31, RAB37, RAB3A, RAB3B, RAB3D, RAB40B, RAB40C, RAB43, RAB4A, RAB6B, RABIF, RAD51, RAD54L, RADIL, RADX, RALBP1, RALGAPA2, RALGDS, RALGPS1, RANBP1, RAP2A, RAPGEF4, RAPGEF5, RASA1, RASA3, RASA4B, RASD2, RASGEF1A, RASSF10, RASSF2, RASSF4, RASSF7, RAVER2, RBBP4, RBFOX3, RBL1, RBL2, RBM38, RBM43, RBM45, RBPMS2, RCAN3, RCBTB1, RCC1, RCCD1, RCN2, RCN3, RDH10, RDH5, REC8, RECK, RECQL, RECQL4, REEP1, REEP2, REEP4, REEP5, REEP6, REP15, RERG, RFC4, RFLNB, RFT1, RFX7, RFXAP, RGCC, RGMB, RGS12, RGS14, RGS19, RHBDL2, RHBDL3, RHEBL1, RHOBTB1, RHOBTB3, RHOT1, RHPN2, RIBC2, RIDA, RILPL1, RILPL2, RIMBP3, RIMBP3B, RIMBP3C, RIMKLA, RIMS3, RIMS4, RIN2, RIOX1, RIPPLY1, RIPPLY3, RMDN2, RMI2, RNASE1, RNASE4, RNASEL, RNASET2, RNF125, RNF128, RNF13, RNF135, RNF144A, RNF149, RNF150, RNF157, RNF17, RNF170, RNF208, RNF213, RNF38, RNF4, RNFT2, RNPEP, RNPEPL1, ROR2, RORC, RPA1, RPGRIP1, RPGRIP1L, RPIA, RPL22L1, RPL36A, RPN2, RPP25, RPS6KA4, RPUSD1, RRBP1, RRM1, RRM2, RRP1B, RSAD1, RSKR, RSRC1, RSU1, RTCA, RTKN, RTL10, RTL8A, RTN3, RTN4IP1, RTN4R, RTN4RL2, S100PBP (PMID 31054353)
- S1PR1, S1PR5, SAC3D1, SACM1L, SALL2, SAMD1, SAMD11, SAMD13, SAMD9, SAMD9L, SAMHD1, SAMM50, SANBR, SAP25, SAP30L, SAPCD2, SARAF, SARDH, SARS2, SBK1, SBNO1, SC5D, SCAI, SCAMP5, SCARA3, SCARA5, SCARB1, SCARB2, SCD, SCD5, SCGB2B2, SCN1B, SCN3A, SCN9A, SCNN1A, SCNN1B, SCP2, SCRIB, SCRN3, SDC1, SDC2, SDC3, SDF2L1, SDHAF3, SDK2, SEC14L4, SEC16B, SEC23A, SEC61A1, SEH1L, SEL1L, SEL1L3, SELENBP1, SELENOP, SELL, SEMA3A, SEMA4B, SEMA4F, SEMA4G, SEPHS1, SELENON, SEPTIN1, SEPTIN10, SEPTIN11, SEPTIN3, SEPTIN5, SEPTIN6, SERAC1, SERBP1, SERINC5, SERPINA5, SERPINI1, SESN3, SESTD1, SETD3, SETD7, SETSIP, SFRP1, SFXN1, SFXN2, SFXN5, SGCD, SGO2, SGPL1, SGSM1, SGTB, SH2B2, SH2D2A, SH2D4A, SH3BGRL, SH3BGRL2, SH3BP1, SH3BP2, SH3PXD2A, SH3PXD2B, SH3RF3, SH3TC2, SH3YL1, SHC3, SHCBP1, SHFL, SHMT1, SHPK, SIAE, SIAH2, SIDT1, SIMC1, SIPA1, SIRPA, SIRT3, SIRT5, SIX1, SIX3, SKAP1, SKI, SKIC3, SKIDA1, SKP2, SLBP, SLC10A4, SLC10A5, SLC12A2, SLC12A8, SLC12A9, SLC15A2, SLC16A10, SLC16A13, SLC16A2, SLC16A3, SLC16A5, SLC16A7, SLC17A5, SLC18B1, SLC19A1, SLC19A3, SLC1A1, SLC1A3, SLC1A4, SLC22A17, SLC22A20P, SLC22A23, SLC23A1, SLC23A2, SLC24A1, SLC25A15, SLC25A16, SLC25A23, SLC25A27, SLC25A35, SLC25A40 (PMID 31054353)
- SLC25A43, SLC26A2, SLC26A9, SLC27A1, SLC27A2, SLC27A4, SLC29A1, SLC29A2, SLC29A3, SLC29A4, SLC2A12, SLC2A13, SLC2A14, SLC2A3, SLC2A4, SLC2A4RG, SLC30A4, SLC30A6, SLC31A1, SLC33A1, SLC33A2, SLC35A1, SLC35A5, SLC35B3, SLC35B4, SLC35C1, SLC35D2, SLC35D4, SLC35E1, SLC35E2A, SLC37A4, SLC38A1, SLC38A12, SLC38A2, SLC38A9, SLC39A10, SLC39A11, SLC39A6, SLC3A1, SLC40A1, SLC43A1, SLC44A1, SLC45A1, SLC45A4, SLC46A1, SLC46A3, SLC47A1, SLC48A1, SLC4A11, SLC4A4, SLC4A8, SLC51B, SLC5A1, SLC5A11, SLC5A3, SLC60A1, SLC61A1, SLC66A1LP, SLC66A3, SLC67A1-AS, SLC67A2, SLC68A1, SLC6A14, SLC6A16, SLC6A6, SLC6A9, SLC71A2, SLC7A11, SLC7A5, SLC7A7, SLC7A8, SLC9A2, SLC9A4, SLC9A6, SLCO4A1, SLF2, SLFN11, SLFN13, SLIT3, SLITRK5, SLITRK6, SLX4, SMAD6, SMAD9, SMAGP, SMARCA1, SMARCA2, SMARCAD1, SMARCAL1, SMARCD2, SMC1A, SMC2, SMC5, SMIM1, SMIM14, SMIM3, SMKR1, SMO, SMPDL3A, SMPDL3B, SMYD2, SNCA, SNCB, SNED1, SNHG28, SNN, SNPH, SNTB1, SNUPN, SNX10, SNX14, SNX18, SNX21, SNX22, SNX30, SNX33, SNX7, SOAT1, SORBS3, SORD, SORL1, SORT1, SOS1, SOX12, SOX18, SOX2, SOX21, SOX7, SOX8, SP5, SP8, SP9, SPA17, SPACDR, SPARC, SPAST, SPATA33, SPATA6, SPATA7, SPC24, SPC25, SPCS3, SPDEF, SPEG, SPIDR, SPIN1, SPIN4, SPIRE2, SPP1, SPR (PMID 31054353)
- SPRN, SPTBN2, SPTLC2, SPTLC3, SPTSSA, SPTSSB, SQLE, SRC, SRPX, SRR, SSBP4, SSH3, SSPOP, SSR1, SSR3, SSTR5, SSX2IP, ST3GAL1, ST3GAL2, ST3GAL6, ST6GAL1, ST6GAL2, ST6GALNAC1, ST6GALNAC3, ST6GALNAC4, ST6GALNAC6, ST8SIA4, STAC3, STARD4, STARD7, STARD8, STARD9, STAT1, STAU2, STBD1, STEAP1, STEAP2, STEAP3, STIM1, STIM2, STIMATE, STING1, STK33, STK38, STK4, STMN1, STOX2, STRADB, STRBP, STRN, STS, STT3B, STX2, STX7, STXBP1, STXBP4, SUFU, SUMF1, SUMO3, SUOX, SUPT16H, SUSD2, SUSD4, SUSD5, SYBU, SYCP2, SYDE1, SYK, SYN2, SYNDIG1, SYNE2, SYNGR1, SYNGR4, SYNJ2BP, SYNM, SYT11, SYT12, SYT13, SYT17, SYT3, SYT7, SYTL4, TACC1, TAF11, TALDO1, TAP2, TAPBP, TARBP1, TARS3, TAT, TBC1D1, TBC1D13, TBC1D14, TBC1D16, TBC1D2, TBC1D24, TBC1D2B, TBC1D30, TBC1D31, TBC1D4, TBC1D5, TBC1D8, TBC1D8B, TBC1D9B, TBCD, TBL1X, TBL1XR1, TBX1, TBX18, TBX20, TCEAL8, TCEANC2, TCF3, TCF4, TCF7, TCF7L1, TCFL5, TCN1, TCTN2, TCTN3, TDO2, TDRKH, TEAD2, TECPR1, TEDC2, TENM3, TET1, TEX15, TEX2, TFAP4, TFDP1, TFDP2, TFR2, TFRC, TGFBI, TGFBR3, TGM1, TGM3, TGOLN2, THAP11, THBD, THEM4, THEM6, THNSL1, THOC3, THRA, THSD4, THY1, THYN1, TIGD4 (PMID 31054353)
- TIMELESS, TIMM21, TIMP2, TIMP4, TJP2, TJP3, TLCD2, TLCD3A, TLE2, TLE6, TLL2, TLN2, TLR1, TLR3, TLR5, TM4SF18, TM4SF20, TM4SF4, TM7SF3, TM9SF2, TMC5, TMCC1, TMCC3, TMCO4, TMCO6, TMED10, TMED4, TMED7, TMEM102, TMEM106B, TMEM107, TMEM109, TMEM117, TMEM120B, TMEM121, TMEM123, TMEM129, TMEM130, TMEM131L, TMEM139, TMEM143, TMEM144, TMEM145, TMEM14A, TMEM150C, TMEM154, TMEM164, TMEM168, TMEM169, TMEM170B, TMEM171, TMEM177, TMEM178B, TMEM181, TMEM182, FAABTP, TMEM201, PACC1, TMEM220, TMEM221, TMEM223, TMEM237, TMEM243, TMEM248, TMEM26, TMEM266, TMEM267, CDC50A, TMEM33, TMEM37, TMEM38A, TMEM41A, TMEM44, TMEM45A, TMEM52, TMEM53, TMEM63C, TMEM64, TMEM74B, TMEM81, TMEM86B, TMEM87B, TMEM8B, TMEM92, TMEM94, TMEM97, TMEM98, TMOD2, TMPO, TMPPE, TMT1A, TMT1B, TMTC2, TMTC3, TMTC4, TMUB1, TMX1, TMX3, TMX4, TIPE1, TIPE3, TNFRSF19, TNFRSF1A, TNFRSF25, TNFSF10, TNFSF12, TNFSF13, TNFSF13B, TNFSF15, TNK2, TNS2, TNS3, TNS4, TOB1, TONSL, TOP2A, TOP2B, TOPBP1, TOR1A, TOR2A, TOR3A, TOR4A, TOX2, TP53I11, TPBG, TPCN1, TPD52, TPD52L1, TPGS2, TPPP3, TPRG1L, TPST2, TRABD, TRABD2A, TRABD2B, IFT54, TRAF5, TRAK2, TRAM1L1, TRAPPC1, TREX1, TREX2, TRIB2, TRIM14, TRIM2, TRIM45, TRIM46, TRIM6, TRIM62, TRIM65 (PMID 31054353)
- TRIM66, TRIM7, TRIOBP, TRIQK, TRMT2B, TRMT9B, TRPA1, TRPC6, TRPV1, TSEN2, TSEN54, TSFM, TSHZ1, TSKU, TSN, TSPAN12, TSPAN13, TSPAN14, TSPAN3, TSPAN33, TSPAN6, TSPAN7, TSPAN8, TSPOAP1, TST, TTC13, TTC14, TTC3, TTC39B, TTC9, TTL, TTLL1, TTLL12, TTLL5, TTPA, TTYH3, TUB, TUBA1B, TUBAL3, TUBB, TUBB3, TUBB4A, TUBD1, TUBG1, TUBGCP3, TUSC1, TUT4, TWF2, TXNDC12, TXNDC15, TXNDC5, TXNRD1, TYMS, TYRO3, TYSND1, UAP1, UBA7, UBAC1, UBE2D4, UBE2G2, UBE2L6, UBE2Q2, UBE4B, UBL4A, UBR7, UBTF, UBXN2B, UBXN8, UCK2, UCP2, UCP3, UFL1, UGDH, UGGT1, UGGT2, UGP2, UGT1A1, UGT1A3, UGT1A6, UGT1A7, UGT1A9, UGT2B11, UGT8, UHMK1, UHRF1, ULBP1, ULBP3, ULK2, ULK3, UNC119, UNC13B, UNC93B1, UNG, UPK1B, UPK3B, URI1, USF3, USH1C, USO1, USP18, USP34, USP35, USP44, USP5, USP51, USP9X, UTP20, VAMP1, VAMP3, VANGL1, VANGL2, VASH1, VASH2, VAV2, VAV3, VCAN, VDAC1, VEGFB, VEPH1, VIL1, VKORC1L1, VLDLR, VMA21, VMAC, VNN2, VOPP1, VPS13A, VPS13C, VPS13D, VPS26B, VPS33A, VPS35, VPS50, VSIG10, VSIG10L, VSIR, VSTM2L, VSTM4, VTCN1, VWA1, VWA5A, VWA8, WASF3, WASHC5, WDHD1, WDR17, WDR31, WDR44, WDR5, WDR72 (PMID 31054353)
- WDR76, WFIKKN1, WFS1, NSD2, WIPF3, WIPI1, WIPI2, WNK2, WNT10B, WNT5A, WNT6, WNT7B, WRAP73, WSCD1, WT1, WWP1, WWTR1, XK, XKR8, XKR9, XPNPEP3, XPOT, XPR1, XXYLT1, XYLB, XYLT2, YBX2, YPEL1, YPEL2, YPEL3, ZBED1, ZBED2, ZBED3, ZBTB14, ZBTB24, ZBTB3, ZBTB34, ZBTB42, ZBTB47, ZC3H13, ZC3HAV1, ZC3HAV1L, ZC4H2, ZCCHC24, ZDHHC12, ZDHHC2, ZDHHC23, ZDHHC8, ZDHHC9, ZFP14, ZFP62, ZFP64, ZFP69B, ZFP92, ZFYVE21, ZFYVE28, ZFYVE9, ZHX3, ZMIZ1, ZMYM3, ZMYND10, ZMYND19, ZNF107, ZNF114, ZNF124, ZNF138, ZNF141, ZNF174, ZNF215, ZNF232, ZNF234, ZNF248, ZNF25, ZNF251, ZNF273, ZNF275, ZNF28, ZNF285, ZNF287, ZNF30, ZNF300, ZNF32, ZNF33A, ZNF33B, ZNF354A, ZNF354C, ZNF358, ZNF362, ZNF37A, ZNF385A, ZNF391, ZNF443, ZNF460-AS1, ZNF470, ZNF483, ZNF488, ZNF490, ZNF503, ZNF514, ZNF516-DT, ZNF519, ZNF559, ZNF573, ZNF575, ZNF587B, ZNF595, ZNF599, ZNF605, ZNF607, ZNF611, ZNF618, ZNF652, ZNF675, ZNF680, ZNF70, ZNF703, ZNF704, ZNF71, ZNF717, ZNF74, ZNF75D, ZNF792, ZNF823, ZNF836, ZNF853, ZNF860, ZNF883, ZNF92, ZSCAN5A, ZYG11A, ZYG11B (PMID 31054353)

The compound results in decreased expression of protein:
- AAMP, ALCAM, ANKRD17, ASF1A, BBLN, BRK1, BTF3, C12orf57, C19orf53, C9orf78, CA12, CBX1, CBX3, CBX5, CD46, CD99, CDK1, CENPF, CETN2, CHCHD2, CHMP1B, CIAO2B, CLNS1A, CNTN1, COA7, COMMD2, COX15, CPD, CRIP1, CTNNA1, CWC15, CYBA, CYP51A1, DHFR, DUT, DYNLRB1, EDF1, EHD2, EIF3K, EIF4H, ELOB, ENY2, ERBIN, FADS2, TIMCC, FAU, FDX1, FKBP8, FN1, FTH1, FTL, GABARAP, GHITM, GINS3, GLG1, GRB2, GRSF1, H3-3B, HAVCR1, HCCS, HLA-B, HMOX1, HPGD, HSP90AA1, HSP90AB1, IGFBP4, IK, IKBIP, ISY1-RAB43, KPNA2, KRT14, KRT16, KRT6A, KRT86, LAMB1, LAMTOR5, LEMD2, LEO1, LIG1, MAD2L1, MCRIP1, MEAF6, MED29, MKI67, MOB1A, MORF4L1, MPZL1, MRM3, MRPS23, MTERF3, MTHFD2, NFU1, NOB1, NOPCHAP1, OGFOD1, OXA1L, PAF1, PAIP1, PAIP2, PBK, PDCL3, PIN4, PLD3, PNO1, POLE3, POLR2E, POLR2H, POLR2I, POLR2K, POLR2L, PPHLN1, PPP1R14A, PQBP1, PRNP, PRPF31, PRRC2C, RBBP4, RBM3, RBM42, RPL10A, RPL12, RPL13, RPL13A, RPL14, RPL15, RPL17-C18orf32, RPL18, RPL19, RPL21, RPL22L1, RPL23, RPL23A, RPL24, RPL26, RPL27, RPL27A, RPL28, RPL29, RPL30, RPL31, RPL32, RPL34, RPL35, RPL35A, RPL36, RPL36A-HNRNPH2, RPL36AL, RPL37A, RPL38, RPL5 (PMID 31054353)
- RPL6, RPL7, RPL7A, RPL8, RPL9, RPS15, RPS16, RPS19, RRBP1, S100A8, S100A9, SERF2, SKP1, SLX9, SMARCA1, SMARCE1, SMU1, SNAP29, SNF8, SNIP1, SNW1, SRFBP1, SRP14, SRP9, SRXN1, SSNA1, STX5, SUMO1, SYF2, SYNJ2BP-COX16, TAGLN, TGOLN2, TIMM13, TIMM8B, TMA7, TOP2A, TPBG, TPD52L1, TPM2, TRIM28, TRMT112, TTC1, UBA52, UBE2C, UBE2E3, UBE2T, UCK2, WRAP53, WWTR1, YIPF4, YME1L1 (PMID 31054353)

The compound results in increased expression of protein:
- A2M, ACAA2, ACADM, ACOT2, AHSG, AKR1B1, ALDH2, ALDH9A1, ANXA4, CAPN2, CD63, CDS2, CES1, CMPK1, CORO1B, CYB5R1, DDX3Y, DHCR7, DHRS4, EPHX1, ESYT2, FAT1, FERMT2, FKBP1A, GALNT7, GCLC, GFPT1, GPD2, GSR, HADHA, HBA1, HBB, HK1, HKDC1, HMGCS1, HSD17B4, ISG15, KRT1, KRT2, KRT6B, KRT9, KYNU, LPCAT1, LPP, LRRC2, LXN, MARF1, MBOAT7, MCM7, MCTP1, ME2, MGST1, MGST3, MTCH2, MTMR11, MYBBP1A, MYH14, MYO1B, MYOF, NAMPT, NCEH1, NOD1, NOP58, NSDHL, OSTC, PCBD2, PGK1, PKM, POR, PRDX4, PRKCA, PRKRA, PURB, PYGB, RAB27B, RAB3GAP2, RDH14, SACM1L, SCRN1, SEC23A, SEC24C, SHMT1, SLC25A1, SLC25A6, SLC27A2, SLC35F6, SOD2, SQOR, SYPL1, TES, TGM2, TMOD2, TOMM70, TRIM47, VARS1, VPS13C, WDR27, YIPF5, ZC3H15 (PMID 31054353)
- FADD, FAS, FASLG (PMID 23788630)

The compound results in increased cleavage of protein:
- PARP1 (PMID 23788630)

Interactions in context:
- the compound results in increased cleavage of and results in increased activity of CASP3 protein (PMID 23788630)
- the compound results in increased cleavage of and results in increased activity of CASP8 protein (PMID 23788630)

Effects on cell and tissue processes:
- the compound results in decreased cellular metabolic process, in A549 Cells (PMID 34601064)
- the compound affects cyanoamino acid metabolic process, in A549 Cells (PMID 31054353)
- the compound affects glutathione metabolic process, in A549 Cells (PMID 31054353)
- the compound affects L-phenylalanine biosynthetic process, in A549 Cells (PMID 31054353)
- the compound affects L-phenylalanine metabolic process, in A549 Cells (PMID 31054353)
- the compound affects tryptophan biosynthetic process, in A549 Cells (PMID 31054353)
- the compound affects tyrosine biosynthetic process, in A549 Cells (PMID 31054353)

Compound: abrine (MeSH C496492)
